# NR2C2
Type: protein
Organism: Homo sapiens
Identifier: P49116
Protein name: Nuclear receptor subfamily 2 group C member 2

Curated causal relations that act on it:
JAZF1 (Juxtaposed with another zinc finger protein 1) down-regulates NR2C2 by binding.
  Evidence (PMID 15302918; Homo sapiens): Tip27 interacts specifically with tak1 / tip27 functions as a tak1-selective repressor

SMAD6 (SMAD family member 6) down-regulates NR2C2 by binding.
  Evidence (PMID 11737269; Homo sapiens): Smad6 interacts with tak1 and tab1, and smad7 with tab1

AMPK (complex: PRKAB2, PRKAG1, PRKAA2, PRKAA1, PRKAG3, PRKAG2, PRKAB1) down-regulates NR2C2 by phosphorylation at Ser351 (HVISRDQsTPIIEVE).
  Evidence (PMID 21478464; Homo sapiens): Tr4 transactivation is inhibited via phosphorylation bymetformin-induced amp-activated protein kinase (ampk) at the amino acid serine 351, which results in the suppression of scd1 gene expression

PRKAA1 (5'-AMP-activated protein kinase catalytic subunit alpha-1) down-regulates NR2C2 by phosphorylation at Ser351 (HVISRDQsTPIIEVE); acting in AMPK.
  Evidence (PMID 21478464; Homo sapiens): Tr4 transactivation is inhibited via phosphorylation bymetformin-induced amp-activated protein kinase (ampk) at the amino acid serine 351, which results in the suppression of scd1 gene expression